MNXR155420: reaction in the MetaNetX namespace

Reaction: 26-Carboxycholest-4-en-3-one + NAD(+) + H2O = 26-Oxocholest-4-en-3-one + NADH + O2
Not balanced or not checked.
Compounds:
- 26-Carboxycholest-4-en-3-one (MNXM1092651; biggM:cchol)
- NAD(+) (MNXM8; chebi:57540), C21H26N7O14P2, charge -1, SMILES NC(=O)C1=CC=C[N+]([C@@H]2O[C@H](COP(=O)([O-])OP(=O)([O-])OC[C@H]3O[C@@H](N4C=NC5=C4N=CN=C5N)[C@H](O)[C@@H]3O)[C@@H](O)[C@H]2O)=C1
- H2O (WATER; mnx:WATER), H2O, charge 0, SMILES [H]O[H]
- 26-Oxocholest-4-en-3-one (MNXM1093472; biggM:ochol)
- NADH (MNXM10; chebi:57945), C21H27N7O14P2, charge -2, SMILES NC(=O)C1=CN([C@@H]2O[C@H](COP(=O)([O-])OP(=O)([O-])OC[C@H]3O[C@@H](N4C=NC5=C4N=CN=C5N)[C@H](O)[C@@H]3O)[C@@H](O)[C@H]2O)C=CC1
- O2 (MNXM735438; chebi:15379), O2, charge 0, SMILES O=O

The same reaction in each source database:
- BiGG CYP3: H2O H2O + Nicotinamide adenine dinucleotide + 26-Carboxycholest-4-en-3-one = H+ + Nicotinamide adenine dinucleotide - reduced + O2 O2 + 26-Oxocholest-4-en-3-one
